Disease: Neurofibromatosis-Noonan syndrome
KEGG disease H02189
Category: Congenital malformation

Neurofibromatosis-Noonan syndrome (NFNS) presents combined characteristics of both autosomal dominant disorders, neurofibromatosis type 1 (NF1) and Noonan syndrome (NS). NF1 is characterized by neurofibromas, cafe-au-lait spots, osseous lesions, and brain tumors such as gliomas. NS presents characteristic facial appearance, short stature, hypertelorism, strabismus, and low-set ears. It has been reported that mutations in the NF1 gene are associated with NFNS.

[Genes]
* NF1 (neurofibromin 1)

[Pathways]
* MAPK signaling pathway (hsa04010)

[Networks]
* MAPK signaling (nt06526)

[Parent group]
* Noonan syndrome and related disorders
* Neurofibromatosis type 1

[Classification]
* Human diseases in ICD-11 classification > 20 Developmental anomalies > Multiple developmental anomalies or syndromes > LD27  Syndromes with skin or mucosal anomalies as a major feature
* Pathway-based classification of diseases > Signal transduction > nt06526  MAPK signaling

[Cross-references]
* ICD-11: LD27.5
* MeSH: C537393
* OMIM: 601321

[References]
* Yapijakis C et al. Is Neurofibromatosis Type 1-Noonan Syndrome a Phenotypic Result of Combined Genetic and Epigenetic Factors? In Vivo 30:315-20 (2016)
* Baralle D et al. Different mutations in the NF1 gene are associated with Neurofibromatosis-Noonan syndrome (NFNS). Am J Med Genet A 119A:1-8 (2003) doi:10.1002/ajmg.a.20023
